RHEA:20712: 8-amino-7-oxononanoate synthase

Enzyme classification: EC 2.3.1.47, 8-amino-7-oxononanoate synthase
Equation: 6-carboxyhexanoyl-CoA + L-alanine + H(+) = (8S)-8-amino-7-oxononanoate + CO2 + CoA
Left side:
- 6-carboxyhexanoyl-CoA [pimeloyl-CoA(5−)]: CHEBI:57360; formula C28H41N7O19P3S, charge -5; SMILES CC(C)(COP(=O)([O-])OP(=O)([O-])OC[C@H]1O[C@@H](n2cnc3c(N)ncnc32)[C@H](O)[C@@H]1OP(=O)([O-])[O-])[C@@H](O)C(=O)NCCC(=O)NCCSC(=O)CCCCCC(=O)[O-]
- L-alanine [L-alanine zwitterion]: CHEBI:57972; formula C3H7NO2, charge 0; SMILES C[C@H]([NH3+])C(=O)[O-]
- H(+) [hydron]: CHEBI:15378; formula H, charge 1; SMILES [H+]
Right side:
- (8S)-8-amino-7-oxononanoate [(8S)-8-amino-7-oxononanoic acid zwitterion]: CHEBI:149468; formula C9H17NO3, charge 0; SMILES C[C@H]([NH3+])C(=O)CCCCCC(=O)[O-]
- CO2 [carbon dioxide]: CHEBI:16526; formula CO2, charge 0; SMILES O=C=O
- CoA [coenzyme A(4−)]: CHEBI:57287; formula C21H32N7O16P3S, charge -4; SMILES CC(C)(COP(=O)([O-])OP(=O)([O-])OC[C@H]1O[C@@H](n2cnc3c(N)ncnc32)[C@H](O)[C@@H]1OP(=O)([O-])[O-])[C@@H](O)C(=O)NCCC(=O)NCCS
Reaction SMILES (left to right): CC(C)(COP(=O)([O-])OP(=O)([O-])OC[C@H]1O[C@@H](N2C=NC3=C2N=CN=C3N)[C@H](O)[C@@H]1OP(=O)([O-])[O-])[C@@H](O)C(=O)NCCC(=O)NCCSC(=O)CCCCCC(=O)[O-].C[C@H]([NH3+])C(=O)[O-].[H+]>>C[C@H]([NH3+])C(=O)CCCCCC(=O)[O-].O=C=O.CC(C)(COP(=O)([O-])OP(=O)([O-])OC[C@H]1O[C@@H](N2C=NC3=C2N=CN=C3N)[C@H](O)[C@@H]1OP(=O)([O-])[O-])[C@@H](O)C(=O)NCCC(=O)NCCS
Status: approved, chemically balanced.
Gene Ontology function: GO:0008710 8-amino-7-oxononanoate synthase activity
Cross-references: EcoCyc 7KAPSYN-RXN; MetaCyc 7KAPSYN-RXN; KEGG R03210

Literature: PMID:1575677
